Left side:
- toralactone: CHEBI:78029; formula C15H12O5, charge 0; SMILES COc1cc(O)c2c(O)c3c(=O)oc(C)cc3cc2c1
- NADH [NADH(2−)]: CHEBI:57945; formula C21H27N7O14P2, charge -2; SMILES NC(=O)C1=CN([C@@H]2O[C@H](COP(=O)([O-])OP(=O)([O-])OC[C@H]3O[C@@H](n4cnc5c(N)ncnc54)[C@H](O)[C@@H]3O)[C@@H](O)[C@H]2O)C=CC1
- O2 [dioxygen]: CHEBI:15379; formula O2, charge 0; SMILES O=O
- H(+) [hydron]: CHEBI:15378; formula H, charge 1; SMILES [H+]
Right side:
- 1-(3,4,5-trihydroxy-7-methoxynaphthalen-2-yl)propan-2-one: CHEBI:146020; formula C14H14O5, charge 0; SMILES COc1cc(O)c2c(O)c(O)c(CC(C)=O)cc2c1
- CO2 [carbon dioxide]: CHEBI:16526; formula CO2, charge 0; SMILES O=C=O
- NAD(+) [NAD(1−)]: CHEBI:57540; formula C21H26N7O14P2, charge -1; SMILES NC(=O)c1ccc[n+]([C@@H]2O[C@H](COP(=O)([O-])OP(=O)([O-])OC[C@H]3O[C@@H](n4cnc5c(N)ncnc54)[C@H](O)[C@@H]3O)[C@@H](O)[C@H]2O)c1
Reaction SMILES (left to right): COC1=CC2=C(C(O)=C1)C(O)=C1C(=O)OC(C)=CC1=C2.NC(=O)C1=CN([C@@H]2O[C@H](COP(=O)([O-])OP(=O)([O-])OC[C@H]3O[C@@H](N4C=NC5=C4N=CN=C5N)[C@H](O)[C@@H]3O)[C@@H](O)[C@H]2O)C=CC1.O=O.[H+]>>COC1=CC2=C(C(O)=C1)C(O)=C(O)C(CC(C)=O)=C2.O=C=O.NC(=O)C1=CC=C[N+]([C@@H]2O[C@H](COP(=O)([O-])OP(=O)([O-])OC[C@H]3O[C@@H](N4C=NC5=C4N=CN=C5N)[C@H](O)[C@@H]3O)[C@@H](O)[C@H]2O)=C1
Status: approved, chemically balanced.

Enzymes curated in Swiss-Prot (3 proteins, 3 organisms):
- Cercospora nicotianae (Barn spot disease fungus): CTB3, Dual O-methyltransferase/FAD-dependent monooxygenase CTB3 (Q2I0M6; physiological direction left-to-right; experimental; PMID:26938470)
- Parastagonospora nodorum (strain SN15 / ATCC MYA-4574 / FGSC 10173) (Glume blotch fungus) (Phaeosphaeria nodorum): elcB, Dual O-methyltransferase/FAD-dependent monooxygenase elcB (Q0UI02; physiological direction left-to-right; experimental; PMID:30809363)
- Cercospora beticola (Sugarbeet leaf spot fungus): CTB3, Dual O-methyltransferase/FAD-dependent monooxygenase CTB3 (A0A2G5IC53; physiological direction left-to-right; by similarity)

Literature: PMID:30809363, PMID:26938470

These participants make up RHEA:62912: toralactone + NADH + O2 + H(+) = 1-(3,4,5-trihydroxy-7-methoxynaphthalen-2-yl)propan-2-one + CO2 + NAD(+)
